CCDC8
Organism: Homo sapiens
Identifier: Q9H0W5
Protein name: Coiled-coil domain-containing protein 8

Regulation collected from pathway and interaction resources:
ATM (Serine-protein kinase ATM) acts on CCDC8 [SPIKE; PMID 17525332]
AR (Androgen receptor) regulates transcription of CCDC8 [HTRIdb; PMID 20610535]
Binding partners, no direction known: ANKRA2 [ELM, HINT, IntAct, Lit-BM-17; PMID 25752541]

Intercellular roles and location: intracellular